MNXR109104: Selenomethionine methanethiol-lyase (deaminating)

Reaction: methylselenol + 2-oxobutanoate + NH4(+) = L-selenomethionine + H2O
Mass and charge balanced.
Compounds:
- methylselenol (MNXM1093360; chebi:64685), CH4Se, charge 0, SMILES [H][Se]C([H])([H])[H]
- 2-oxobutanoate (MNXM159; chebi:16763), C4H5O3, charge -1, SMILES CCC(=O)C(=O)[O-]
- NH4(+) (MNXM729302; chebi:28938), H4N, charge 1, SMILES [H][N+]([H])([H])[H]
- L-selenomethionine (MNXM1676; chebi:62621), C5H11NO2Se, charge 0, SMILES C[Se]CC[C@H]([NH3+])C(=O)[O-]
- H2O (WATER; mnx:WATER), H2O, charge 0, SMILES [H]O[H]
EC numbers: 4.4.1.1 (cystathionine gamma-lyase); 4.4.1.11 (methionine gamma-lyase)

The same reaction in each source database:
- BiGG SEMETHL_c (Selenomethionine methanethiol-lyase (deaminating)): 2-Oxobutanoate + Ammonium + Methaneselenol = H2O H2O + Selenomethionine
- KEGG R04770 (selenomethionine methanethiol-lyase (deaminating)): L-Selenomethionine + H2O <=> Methaneselenol + Ammonia + 2-Oxobutanoate
- ModelSEED rxn03263 (Selenomethionine methanethiol-lyase (deaminating); R04770): H2O + Selenomethionine = NH3 + 2-Oxobutyrate + Methaneselenol
- VMH HMR_7137: Water + selenomethionine => Ammonium + 2-Oxobutanoate + Methaneselenol
